Plant Extracts (part 2 of 4)
Mus musculus, Comparative Toxicogenomics Database, MeSH D010936

- [Resveratrol co-treated with Plant Extracts] inhibits the reaction [9,10-Dimethyl-1,2-benzanthracene results in increased mutagenesis of HRAS gene] (PMID 20103723)
- Plant Extracts inhibits the reaction [quinalphos results in decreased expression of HSD3B3 mRNA] (PMID 24581381)
- [Plant Extracts results in increased abundance of Cannabidiol] which results in increased expression of ICAM1 mRNA (PMID 32400224)
- Plant Extracts inhibits the reaction [chromium hexavalent ion results in decreased expression of IFNG protein] (PMID 12722158)
- Plant Extracts inhibits the reaction [Dinitrochlorobenzene results in increased expression of IFNG mRNA] (PMID 23133493, 23454147)
- Plant Extracts inhibits the reaction [Dinitrochlorobenzene results in increased expression of IFNG protein] (PMID 23133493)
- Plant Extracts inhibits the reaction [Malathion results in decreased expression of IFNG protein] (PMID 32120800)
- Plant Extracts inhibits the reaction [ovalbumin-alum results in decreased expression of IFNG mRNA] (PMID 27884791)
- Plant Extracts inhibits the reaction [Ovalbumin results in increased expression of IFNG protein] (PMID 28344896)
- Plant Extracts inhibits the reaction [Sodium Glutamate results in decreased expression of IFNG protein] (PMID 27918843)
- salvianolic acid A inhibits the reaction [Plant Extracts results in increased expression of IFNG protein] (PMID 23993977)
- Plant Extracts inhibits the reaction [lipopolysaccharide, Escherichia coli O111 B4 results in increased secretion of IL10 protein] (PMID 21600571)
- Tetrachlorodibenzodioxin inhibits the reaction [Plant Extracts results in increased expression of IL10 protein] (PMID 22491429)
- Tetrachlorodibenzodioxin inhibits the reaction [Plant Extracts results in increased secretion of IL10 protein] (PMID 21804081)
- Plant Extracts inhibits the reaction [Lipopolysaccharides results in increased expression of IL12B mRNA] (PMID 21989142)
- beta-Naphthoflavone promotes the reaction [Plant Extracts results in increased expression of IL13 protein] (PMID 22491429)
- fidarestat inhibits the reaction [Plant Extracts results in increased expression of IL13 mRNA] (PMID 21203431)
- Plant Extracts inhibits the reaction [Dinitrochlorobenzene results in increased expression of IL13 mRNA] (PMID 23454147)
- Plant Extracts inhibits the reaction [Dinitrochlorobenzene results in increased expression of IL13 protein] (PMID 23133493)
- Tetrachlorodibenzodioxin inhibits the reaction [Plant Extracts results in increased expression of IL13 protein] (PMID 22491429)
- Tetrachlorodibenzodioxin inhibits the reaction [Plant Extracts results in increased secretion of IL13 protein] (PMID 21804081)
- beta-Naphthoflavone promotes the reaction [Plant Extracts results in increased expression of IL17A protein] (PMID 22491429)
- Plant Extracts inhibits the reaction [Dinitrochlorobenzene results in increased expression of IL17A mRNA] (PMID 23133493)
- Plant Extracts inhibits the reaction [ovalbumin-alum results in increased expression of IL17A mRNA] (PMID 27884791)
- Tetrachlorodibenzodioxin inhibits the reaction [Plant Extracts results in increased expression of IL17A protein] (PMID 22491429)
- Tetrachlorodibenzodioxin inhibits the reaction [Plant Extracts results in increased secretion of IL17A protein] (PMID 21804081)
- Plant Extracts inhibits the reaction [Anthralin results in increased expression of IL1A mRNA] (PMID 7665919)
- Plant Extracts inhibits the reaction [Anthralin results in increased expression of IL1A protein] (PMID 7665919)
- Plant Extracts inhibits the reaction [Benzoyl Peroxide results in increased expression of IL1A mRNA] (PMID 7665919)
- Plant Extracts inhibits the reaction [Benzoyl Peroxide results in increased expression of IL1A protein] (PMID 7665919)
- Plant Extracts inhibits the reaction [Dietary Fats results in increased expression of IL1A mRNA] (PMID 30713255)
- Plant Extracts inhibits the reaction [mezerein results in increased expression of IL1A mRNA] (PMID 7665919)
- Plant Extracts inhibits the reaction [mezerein results in increased expression of IL1A protein] (PMID 7665919)
- Plant Extracts inhibits the reaction [Tetradecanoylphorbol Acetate results in increased expression of IL1A mRNA] (PMID 7665919)
- [Plant Extracts results in increased abundance of Cannabidiol] which results in increased expression of IL1A mRNA (PMID 32400224)
- Plant Extracts inhibits the reaction [Acetaminophen results in increased expression of IL1B protein] (PMID 32677766)
- Plant Extracts inhibits the reaction [Carbon Tetrachloride results in increased expression of IL1B mRNA] (PMID 20589743)
- Plant Extracts inhibits the reaction [Dextran Sulfate results in increased expression of IL1B mRNA] (PMID 26631293)
- Plant Extracts inhibits the reaction [lipopolysaccharide, Escherichia coli O111 B4 results in increased secretion of IL1B protein] (PMID 31029725)
- Plant Extracts inhibits the reaction [Lipopolysaccharides results in increased expression of IL1B mRNA] (PMID 19332304, 21989142, 23352929)
- Plant Extracts inhibits the reaction [Lipopolysaccharides results in increased expression of IL1B protein] (PMID 23352929)
- Plant Extracts inhibits the reaction [Lipopolysaccharides results in increased secretion of IL1B protein] (PMID 20848677, 21465277, 21827494)
- Plant Extracts inhibits the reaction [[sodium arsenite results in increased abundance of Arsenic Trioxide] which results in increased expression of IL1B protein] (PMID 32226249)
- tin protoporphyrin IX inhibits the reaction [Plant Extracts inhibits the reaction [lipopolysaccharide, Escherichia coli O111 B4 results in increased secretion of IL1B protein]] (PMID 31029725)
- Plant Extracts inhibits the reaction [Malathion results in decreased expression of IL2 protein] (PMID 32120800)
- [Plant Extracts results in increased abundance of Cannabidiol] which results in increased expression of IL2 mRNA (PMID 32400224)
- Plant Extracts inhibits the reaction [Lipopolysaccharides results in increased expression of IL23A mRNA] (PMID 21989142)
- Plant Extracts inhibits the reaction [Dinitrochlorobenzene results in increased expression of IL4 mRNA] (PMID 23133493, 23454147)
- Plant Extracts inhibits the reaction [Dinitrochlorobenzene results in increased expression of IL4 protein] (PMID 23133493)
- Plant Extracts inhibits the reaction [Malathion results in decreased expression of IL4 protein] (PMID 32120800)
- beta-Naphthoflavone promotes the reaction [Plant Extracts results in increased expression of IL5 protein] (PMID 22491429)
- Plant Extracts inhibits the reaction [Dinitrochlorobenzene results in increased expression of IL5 mRNA] (PMID 23133493, 23454147)
- Tetrachlorodibenzodioxin inhibits the reaction [Plant Extracts results in increased expression of IL5 protein] (PMID 22491429)
- Tetrachlorodibenzodioxin inhibits the reaction [Plant Extracts results in increased secretion of IL5 protein] (PMID 21804081)
- Pioglitazone promotes the reaction [Plant Extracts results in increased expression of IL6 protein] (PMID 27918843)
- Plant Extracts inhibits the reaction [Acetaminophen results in increased expression of IL6 protein] (PMID 32677766)
- Plant Extracts inhibits the reaction [Carbon Tetrachloride results in increased expression of IL6 mRNA] (PMID 23994094)
- Plant Extracts inhibits the reaction [Chlorpyrifos results in decreased expression of IL6 protein] (PMID 32120800)
- Plant Extracts inhibits the reaction [Dextran Sulfate results in increased expression of IL6 mRNA] (PMID 26631293)
- Plant Extracts inhibits the reaction [Dietary Fats results in increased expression of IL6 mRNA] (PMID 30713255)
- Plant Extracts inhibits the reaction [Dietary Fats results in increased expression of IL6 protein] (PMID 20132043)
- Plant Extracts inhibits the reaction [lipopolysaccharide, Escherichia coli O111 B4 results in increased expression of IL6 mRNA] (PMID 21537903, 27546299, 31029725)
- Plant Extracts inhibits the reaction [lipopolysaccharide, Escherichia coli O111 B4 results in increased expression of IL6 protein] (PMID 21537903)
- Plant Extracts inhibits the reaction [lipopolysaccharide, Escherichia coli O111 B4 results in increased secretion of IL6 protein] (PMID 21600571, 27546299, 31029725)
- Plant Extracts inhibits the reaction [Lipopolysaccharides results in increased expression of IL6] (PMID 16393471)
- Plant Extracts inhibits the reaction [Lipopolysaccharides results in increased expression of IL6 mRNA] (PMID 19332304, 21989142, 23246826)
- Plant Extracts inhibits the reaction [Lipopolysaccharides results in increased expression of IL6 protein] (PMID 23246826)
- Plant Extracts inhibits the reaction [[Lipopolysaccharides results in increased expression of IL6 protein] which results in increased chemical synthesis of Nitric Oxide] (PMID 20708382)
- Plant Extracts inhibits the reaction [Lipopolysaccharides results in increased secretion of IL6 protein] (PMID 21465277)
- Plant Extracts inhibits the reaction [Sodium Glutamate results in increased expression of IL6 mRNA] (PMID 27918843)
- Plant Extracts inhibits the reaction [TNF protein results in increased expression of IL6 protein] (PMID 16243974)
- [Sodium Glutamate co-treated with Plant Extracts] results in decreased expression of IL6 protein (PMID 27918843)
- tin protoporphyrin IX inhibits the reaction [Plant Extracts inhibits the reaction [lipopolysaccharide, Escherichia coli O111 B4 results in increased secretion of IL6 protein]] (PMID 31029725)
- [Plant Extracts co-treated with INS1 protein co-treated with Dexamethasone co-treated with 1-Methyl-3-isobutylxanthine] results in increased expression of NQO1 mRNA (PMID 27163856)
- [Plant Extracts co-treated with INS1 protein co-treated with Dexamethasone co-treated with 1-Methyl-3-isobutylxanthine] results in increased expression of NQO1 protein (PMID 27163856)
- Plant Extracts inhibits the reaction [[INS1 protein co-treated with Dexamethasone co-treated with 1-Methyl-3-isobutylxanthine] results in increased secretion of LEP protein] (PMID 27163856)
- Plant Extracts inhibits the reaction [[sodium arsenite results in increased abundance of Arsenic Trioxide] which results in decreased expression of INS2 protein] (PMID 32226249)
- Plant Extracts inhibits the reaction [Carbon Tetrachloride results in increased expression of JUN protein] (PMID 20589743)
- [Sulindac co-treated with Plant Extracts] results in decreased expression of JUN protein (PMID 12351151)
- Plant Extracts inhibits the reaction [Dietary Fats results in increased expression of LEP mRNA] (PMID 20132043)
- Plant Extracts inhibits the reaction [Dietary Fats results in decreased expression of LIPE mRNA] (PMID 20132043)
- Plant Extracts binds to and results in decreased activity of MAP2K1 protein (PMID 18245498)
- Plant Extracts inhibits the reaction [Diazepam results in increased activity of MAPK1 protein] (PMID 18585439)
- Plant Extracts inhibits the reaction [lipopolysaccharide, Escherichia coli O111 B4 results in increased phosphorylation of MAPK1 protein] (PMID 21537903)
- Plant Extracts inhibits the reaction [Lipopolysaccharides results in increased expression of MAPK1 protein modified form] (PMID 23246826)
- Plant Extracts inhibits the reaction [TNF protein results in increased phosphorylation of MAPK1 protein] (PMID 19401153)
- Plant Extracts inhibits the reaction [Diazepam results in increased activity of MAPK3 protein] (PMID 18585439)
- Plant Extracts inhibits the reaction [lipopolysaccharide, Escherichia coli O111 B4 results in increased phosphorylation of MAPK3 protein] (PMID 21537903)
- Plant Extracts inhibits the reaction [Lipopolysaccharides results in increased expression of MAPK3 protein modified form] (PMID 23246826)
- Plant Extracts inhibits the reaction [TNF protein results in increased phosphorylation of MAPK3 protein] (PMID 19401153)
- Plant Extracts inhibits the reaction [Carbon Tetrachloride results in increased phosphorylation of MAPK8 protein] (PMID 20589743)
- Plant Extracts inhibits the reaction [lipopolysaccharide, Escherichia coli O111 B4 results in increased phosphorylation of MAPK8 protein] (PMID 21537903, 28984087)
- Plant Extracts inhibits the reaction [Lipopolysaccharides results in increased phosphorylation of MAPK8 protein] (PMID 21465277)
- Plant Extracts inhibits the reaction [Carbon Tetrachloride results in increased phosphorylation of MAPK9 protein] (PMID 20589743)
- Plant Extracts inhibits the reaction [lipopolysaccharide, Escherichia coli O111 B4 results in increased phosphorylation of MAPK9 protein] (PMID 28984087)
- Plant Extracts inhibits the reaction [Lipopolysaccharides results in increased phosphorylation of MAPK9 protein] (PMID 21465277)
- Plant Extracts inhibits the reaction [sodium arsenite results in increased expression of MIR34A mRNA] (PMID 27723467)
- TRP53 protein promotes the reaction [Plant Extracts inhibits the reaction [sodium arsenite results in increased expression of MIR34A mRNA]] (PMID 27723467)
- Plant Extracts inhibits the reaction [Lipopolysaccharides results in increased expression of MMP9 mRNA] (PMID 21554007)
- Plant Extracts inhibits the reaction [TNF protein results in increased expression of MMP9 mRNA] (PMID 19401153)
- Plant Extracts inhibits the reaction [Dextran Sulfate results in increased activity of MPO protein] (PMID 26631293)
- Plant Extracts inhibits the reaction [Trinitrobenzenesulfonic Acid results in increased activity of MPO protein] (PMID 25079872)
- [Plant Extracts results in increased abundance of Cannabidiol] which results in decreased expression of MUC2 mRNA (PMID 32400224)
- Plant Extracts inhibits the reaction [sodium arsenite results in decreased expression of MYC protein] (PMID 27723467)
- [Plant Extracts results in increased abundance of Cannabidiol] which results in increased expression of MYD88 mRNA (PMID 32400224)
- 2-(2-amino-3-methoxyphenyl)-4H-1-benzopyran-4-one inhibits the reaction [[Plant Extracts co-treated with Ethanol] results in increased expression of and affects the localization of NFE2L2 protein] (PMID 25449124)
- [Plant Extracts co-treated with Ethanol] results in increased expression of and affects the localization of NFE2L2 protein (PMID 25449124)
- Plant Extracts inhibits the reaction [Dietary Fats results in decreased expression of NFE2L2 protein] (PMID 30713255)
- Plant Extracts inhibits the reaction [[Diethylnitrosamine co-treated with dicyclanil] results in increased expression of NFE2L2 mRNA] (PMID 19182440)
- Plant Extracts inhibits the reaction [sodium arsenite affects the localization of NFE2L2 protein] (PMID 27723467)
- Plant Extracts inhibits the reaction [sodium arsenite results in increased expression of NFE2L2 mRNA] (PMID 27723467)
- Plant Extracts promotes the reaction [[Lipopolysaccharides co-treated with Galactosamine] results in increased expression of NFE2L2 mRNA] (PMID 30236599)
- Plant Extracts promotes the reaction [[Lipopolysaccharides co-treated with Galactosamine] results in increased expression of NFE2L2 protein] (PMID 30236599)
- [Plant Extracts results in increased activity of NFE2L2 protein] which results in increased expression of NQO1 mRNA (PMID 24646717)
- Plant Extracts results in increased expression of and affects the localization of NFE2L2 protein (PMID 25449124)
- pyrazolanthrone inhibits the reaction [[Plant Extracts co-treated with Ethanol] results in increased expression of and affects the localization of NFE2L2 protein] (PMID 25449124)
- SB 203580 promotes the reaction [[Plant Extracts co-treated with Ethanol] results in increased expression of and affects the localization of NFE2L2 protein] (PMID 25449124)
- Plant Extracts affects the reaction [Lipopolysaccharides affects the localization of NFKB1 protein] (PMID 22082064)
- [Plant Extracts binds to and results in increased activity of TLR4 protein] affects the localization of [RELA protein binds to NFKB1 protein] (PMID 23246459)
- Plant Extracts inhibits the reaction [lipopolysaccharide, Escherichia coli O111 B4 results in increased phosphorylation of NFKBIA protein] (PMID 21537903)
- Plant Extracts inhibits the reaction [Lipopolysaccharides affects the localization of NFKBIA protein] (PMID 23246826)
- Plant Extracts inhibits the reaction [Lipopolysaccharides results in increased phosphorylation of and results in increased degradation of NFKBIA protein] (PMID 21989142)
- Plant Extracts inhibits the reaction [Lipopolysaccharides results in increased phosphorylation of NFKBIA protein] (PMID 21375325, 23352929)
- [Plant Extracts co-treated with manganese chloride] affects the expression of NOS1 protein (PMID 26064043)
- [Plant Extracts co-treated with Cholesterol, Dietary co-treated with Dietary Fats] affects the expression of NOS2 mRNA (PMID 32923658)
- Plant Extracts inhibits the reaction [Carbon Tetrachloride results in increased expression of NOS2 protein] (PMID 23279844, 23994094)
- Plant Extracts inhibits the reaction [Dextran Sulfate results in increased expression of NOS2 protein] (PMID 26631293)
- Plant Extracts inhibits the reaction [Diazepam results in increased expression of NOS2 protein] (PMID 18585439)
- Plant Extracts inhibits the reaction [lipopolysaccharide, Escherichia coli O111 B4 results in increased expression of NOS2 mRNA] (PMID 21537903, 31029725)
- Plant Extracts inhibits the reaction [lipopolysaccharide, Escherichia coli O111 B4 results in increased expression of NOS2 protein] (PMID 21537903, 28984087, 31029725)
- Plant Extracts inhibits the reaction [Lipopolysaccharides results in increased expression of NOS2] (PMID 16393471)
- Plant Extracts inhibits the reaction [Lipopolysaccharides results in increased expression of NOS2 mRNA] (PMID 12590506, 19332304, 20848677)
- Plant Extracts inhibits the reaction [Lipopolysaccharides results in increased expression of NOS2 protein] (PMID 19332304, 21375325, 21465277)
- Plant Extracts inhibits the reaction [[Lipopolysaccharides results in increased expression of NOS2 protein] which results in increased chemical synthesis of Nitric Oxide] (PMID 20708382, 20848677, 22224493)
- Plant Extracts inhibits the reaction [Nitroprusside results in increased expression of NOS2 mRNA] (PMID 25829766)
- Plant Extracts inhibits the reaction [Nitroprusside results in increased expression of NOS2 protein] (PMID 25829766)
- Plant Extracts inhibits the reaction [Paraquat results in increased expression of NOS2 mRNA] (PMID 27919828)
- Plant Extracts inhibits the reaction [Paraquat results in increased expression of NOS2 protein] (PMID 27919828)
- [Plant Extracts results in decreased expression of NOS2 protein] which results in decreased chemical synthesis of Nitric Oxide (PMID 22366099)
- protoporphyrin IX inhibits the reaction [Plant Extracts inhibits the reaction [Lipopolysaccharides results in increased expression of NOS2 protein]] (PMID 21827494)
- [Plant Extracts co-treated with manganese chloride] affects the expression of NOS3 protein (PMID 26064043)
- [Plant Extracts co-treated with Sodium Glutamate] results in increased activity of NQO1 protein (PMID 26319613)
- Plant Extracts inhibits the reaction [sodium arsenite results in increased expression of NQO1 protein] (PMID 27723467)
- [Plant Extracts results in increased activity of NR1I2 protein] which results in increased expression of SULT2A1 mRNA (PMID 14742670)
- NR1I3 gene mutant form inhibits the reaction [Plant Extracts results in increased expression of POR mRNA] (PMID 26115596)
- NR1I3 gene mutant form results in decreased susceptibility to Plant Extracts (PMID 26115596)
- [NR1I3 gene mutant form results in decreased susceptibility to Plant Extracts] inhibits the reaction [Plant Extracts results in increased expression of POR mRNA] (PMID 26115596)
- Plant Extracts binds to and affects the localization of NR3C1 protein (PMID 16243974)
- [Plant Extracts co-treated with Terpenes co-treated with ginsenoside Rg3] inhibits the reaction [Chlorodiphenyl (54% Chlorine) results in decreased expression of NTRK2 protein modified form] (PMID 24394491)
- [staurosporine aglycone binds to and results in decreased activity of NTRK2 protein] inhibits the reaction [[Plant Extracts co-treated with Terpenes co-treated with ginsenoside Rg3] results in decreased susceptibility to Chlorodiphenyl (54% Chlorine)] (PMID 24394491)
- [staurosporine aglycone binds to and results in decreased activity of NTRK2 protein] results in decreased susceptibility to [Plant Extracts co-treated with Terpenes co-treated with ginsenoside Rg3] (PMID 24394491)
- Plant Extracts inhibits the reaction [Benzoyl Peroxide results in increased activity of ODC1 protein] (PMID 15629248)
- [Plant Extracts co-treated with Azoxymethane co-treated with Dextran Sulfate] results in increased cleavage of PARP1 protein (PMID 25449198)
- [Plant Extracts co-treated with manganese chloride] affects the cleavage of PARP1 protein (PMID 26064043)
- Plant Extracts inhibits the reaction [Dextran Sulfate results in increased cleavage of PARP1 protein] (PMID 21989142)
- Plant Extracts inhibits the reaction [Dietary Fats results in increased expression of PCK1 mRNA] (PMID 22967722)
- [Glucaric Acid co-treated with Plant Extracts] inhibits the reaction [9,10-Dimethyl-1,2-benzanthracene results in increased expression of PCNA mRNA] (PMID 20103723)
- Plant Extracts inhibits the reaction [Benzo(a)pyrene results in increased expression of PCNA mRNA] (PMID 20869020)
- Plant Extracts inhibits the reaction [Benzo(a)pyrene results in increased expression of PCNA protein] (PMID 20869020)
- Plant Extracts inhibits the reaction [[Diethylnitrosamine co-treated with dicyclanil] results in increased expression of PCNA protein] (PMID 19182440)
- [Resveratrol co-treated with Plant Extracts] inhibits the reaction [9,10-Dimethyl-1,2-benzanthracene results in increased expression of PCNA mRNA] (PMID 20103723)
- [Plant Extracts co-treated with Lipopolysaccharides co-treated with Galactosamine] results in increased expression of PPARA mRNA (PMID 30236599)
- [Plant Extracts co-treated with Lipopolysaccharides co-treated with Galactosamine] results in increased expression of PPARA protein (PMID 30236599)
- [Plant Extracts co-treated with Cholesterol, Dietary co-treated with Dietary Fats] affects the expression of PPARG mRNA (PMID 32923658)
- [Plant Extracts co-treated with Lipopolysaccharides co-treated with Galactosamine] results in increased expression of PPARG mRNA (PMID 30236599)
- [Plant Extracts co-treated with Lipopolysaccharides co-treated with Galactosamine] results in increased expression of PPARG protein (PMID 30236599)
- Plant Extracts inhibits the reaction [Dietary Fats results in increased expression of PPARG mRNA] (PMID 22967722, 30713255)
- Plant Extracts inhibits the reaction [Indomethacin results in decreased expression of PTGS1 protein] (PMID 18237397)
- Plant Extracts inhibits the reaction [[9,10-Dimethyl-1,2-benzanthracene co-treated with Croton Oil] results in increased expression of PTGS2 protein] (PMID 16517061)
- Plant Extracts inhibits the reaction [Benzo(a)pyrene results in increased expression of PTGS2 protein] (PMID 28032951)
- Plant Extracts inhibits the reaction [Carbon Tetrachloride results in increased expression of PTGS2 protein] (PMID 20589743)
- Plant Extracts inhibits the reaction [Dextran Sulfate results in increased expression of PTGS2 protein] (PMID 26631293)
- Plant Extracts inhibits the reaction [Indomethacin results in decreased expression of PTGS2 protein] (PMID 18237397)
- Plant Extracts inhibits the reaction [lipopolysaccharide, Escherichia coli O111 B4 results in increased expression of PTGS2 mRNA] (PMID 21537903, 31029725)
- Plant Extracts inhibits the reaction [lipopolysaccharide, Escherichia coli O111 B4 results in increased expression of PTGS2 protein] (PMID 21537903, 28984087, 31029725)
- Plant Extracts inhibits the reaction [Lipopolysaccharides results in increased expression of PTGS2 mRNA] (PMID 19332304, 20848677, 21465277)
- Plant Extracts inhibits the reaction [Lipopolysaccharides results in increased expression of PTGS2 protein] (PMID 19332304, 21375325, 21465277)
- Plant Extracts inhibits the reaction [[Lipopolysaccharides results in increased expression of PTGS2 protein] which results in increased chemical synthesis of Dinoprostone] (PMID 20848677)
- Plant Extracts inhibits the reaction [phenylhydrazine results in increased expression of PTGS2 protein] (PMID 30626086)
- protoporphyrin IX inhibits the reaction [Plant Extracts inhibits the reaction [Lipopolysaccharides results in increased expression of PTGS2 protein]] (PMID 21827494)
- Plant Extracts binds to and results in decreased activity of RAF1 protein (PMID 18245498)
- Plant Extracts affects the reaction [Lipopolysaccharides affects the localization of RELA protein] (PMID 22082064)
- Plant Extracts inhibits the reaction [[Azoxymethane co-treated with Dextran Sulfate] affects the localization of and results in increased phosphorylation of RELA protein] (PMID 25449198)
- Plant Extracts inhibits the reaction [Benzo(a)pyrene results in increased expression of RELA protein] (PMID 28032951)
- Plant Extracts inhibits the reaction [Dextran Sulfate results in increased activity of and results in increased phosphorylation of RELA protein] (PMID 26631293)
- Plant Extracts inhibits the reaction [Lipopolysaccharides affects the localization of RELA protein] (PMID 21375325, 21465277, 23246826)
- Plant Extracts inhibits the reaction [Lipopolysaccharides results in increased localization of RELA protein] (PMID 21989142)
- Plant Extracts inhibits the reaction [sodium arsenite affects the localization of RELA protein] (PMID 27723467)
- Plant Extracts inhibits the reaction [sodium arsenite results in increased expression of RELA mRNA] (PMID 27723467)
- Plant Extracts inhibits the reaction [TNF protein results in increased activity of and results in increased localization of RELA protein] (PMID 16243974)
- Plant Extracts inhibits the reaction [Sodium Glutamate results in increased expression of RETN mRNA] (PMID 27918843)
- Plant Extracts inhibits the reaction [Tetradecanoylphorbol Acetate results in increased phosphorylation of RPS6 protein] (PMID 18245498)
- Plant Extracts inhibits the reaction [Ethanol results in decreased expression of SELENOP mRNA] (PMID 18992320)
- salvianolic acid A inhibits the reaction [Plant Extracts results in increased expression of SHC1 mRNA] (PMID 23993977)
- salvianolic acid A inhibits the reaction [Plant Extracts results in increased expression of SHC1 protein] (PMID 23993977)
- Plant Extracts inhibits the reaction [Streptozocin results in decreased expression of SIRT1 protein] (PMID 23859249)
- Plant Extracts promotes the reaction [salvianolic acid A results in increased expression of SIRT1 mRNA] (PMID 23993977)
- Plant Extracts promotes the reaction [salvianolic acid A results in increased expression of SIRT1 protein] (PMID 23993977)
- salvianolic acid A promotes the reaction [Plant Extracts results in increased expression of SIRT1 mRNA] (PMID 23993977)
- salvianolic acid A promotes the reaction [Plant Extracts results in increased expression of SIRT1 protein] (PMID 23993977)
- Plant Extracts inhibits the reaction [potassium oxonate results in decreased expression of SLC22A1 mRNA] (PMID 22967667)
- Plant Extracts inhibits the reaction [potassium oxonate results in decreased expression of SLC22A1 protein] (PMID 22967667)
- Plant Extracts inhibits the reaction [potassium oxonate results in increased expression of SLC22A12 mRNA] (PMID 22967667)
- Plant Extracts inhibits the reaction [potassium oxonate results in increased expression of SLC22A12 protein] (PMID 22967667)
- Plant Extracts inhibits the reaction [potassium oxonate results in decreased expression of SLC22A2 mRNA] (PMID 22967667)
- Plant Extracts inhibits the reaction [potassium oxonate results in decreased expression of SLC22A2 protein] (PMID 22967667)
- Plant Extracts inhibits the reaction [potassium oxonate results in decreased expression of SLC22A4 mRNA] (PMID 22967667)
- Plant Extracts inhibits the reaction [potassium oxonate results in decreased expression of SLC22A4 protein] (PMID 22967667)
- Plant Extracts inhibits the reaction [potassium oxonate results in decreased expression of SLC22A5 mRNA] (PMID 22967667)
- Plant Extracts inhibits the reaction [potassium oxonate results in decreased expression of SLC22A5 protein] (PMID 22967667)
- Plant Extracts inhibits the reaction [potassium oxonate results in decreased expression of SLC22A6 mRNA] (PMID 22967667)
- Plant Extracts inhibits the reaction [potassium oxonate results in decreased expression of SLC22A6 protein] (PMID 22967667)
- Plant Extracts affects the localization of and results in increased activity of SLC2A4 protein (PMID 19477051)
- Plant Extracts promotes the reaction [SLC2A4 protein results in increased uptake of Deoxyglucose] (PMID 19477051)
- Plant Extracts promotes the reaction [SLC2A4 protein results in increased uptake of Glucose] (PMID 19477051)
- Plant Extracts inhibits the reaction [potassium oxonate results in increased expression of SLC2A9 mRNA] (PMID 22967667)
- Plant Extracts inhibits the reaction [potassium oxonate results in increased expression of SLC2A9 protein] (PMID 22967667)
- [Plant Extracts co-treated with Terpenes co-treated with ginsenoside Rg3] inhibits the reaction [Chlorodiphenyl (54% Chlorine) results in decreased expression of SLC6A2 protein] (PMID 24394491)
- [Plant Extracts co-treated with Terpenes co-treated with ginsenoside Rg3] inhibits the reaction [Chlorodiphenyl (54% Chlorine) results in decreased expression of SLC6A3 protein] (PMID 24394491)
- Plant Extracts inhibits the reaction [Cyclophosphamide results in decreased expression of SOD1 mRNA] (PMID 23542512)
- Plant Extracts inhibits the reaction [[cypermethrin co-treated with Chlorpyrifos] results in decreased activity of SOD1 protein] (PMID 15991261)
- [Plant Extracts co-treated with manganese chloride] results in increased expression of SOD2 protein (PMID 26064043)
